OptFlux repository model iCyn731: Arginine and proline metabolism
Organism: an organism that the file does not name
20 reactions and 16 genes.
The model file names no subsystems; reactions are grouped by the subsystem or pathway that their identifiers have in BiGG, VMH, KEGG or MetaCyc, so a group may be only a fragment of its pathway.

reaction | equation | compartment | EC | gene rule | PMID
Creatinine amidohydrolase | H2O + Creatinine -> Creatine | cytosol | 3.5.2.10 | Cyan7425_0957 | -
trans-4-Hydroxy-L-proline:NAD+ 5-oxidoreductase | NADH + H+ + 3-Hydroxy-L-1-pyrroline-5-carboxylate -> NAD + trans-4-Hydroxy-L-proline | cytosol | 1.5.1.2 | Cyan7425_1472 | -
trans-4-Hydroxy-L-proline:NADP+ 5-oxidoreductase | H+ + NADPH + 3-Hydroxy-L-1-pyrroline-5-carboxylate -> NADP + trans-4-Hydroxy-L-proline | cytosol | 1.5.1.2 | Cyan7425_1472 | -
N2-Acetyl-L-ornithine:2-oxoglutarate aminotransferase | 2-Oxoglutarate + N-Acetylornithine <-> L-Glutamate + 2-Acetamido-5-oxopentanoate | cytosol | 2.6.1.11 | Cyan7425_0637 | -
ATP:L-glutamate 5-phosphotransferase | L-Glutamate + ATP -> ADP + L-Glutamyl 5-phosphate | cytosol | 2.7.2.11 | Cyan7425_1670 | -
L-Glutamate-5-semialdehyde:NADP+ 5-oxidoreductase (phosphorylationg) | NADPH + L-Glutamyl 5-phosphate -> Phosphate + NADP + L-Glutamate5-semialdehyde | cytosol | 1.2.1.41 | (Cyan7425_4304) or (Cyan7425_4717) | -
L-glutamate 5-semialdehyde dehydratase (spontaneous) | L-Glutamate5-semialdehyde <-> H2O + H+ + 1-Pyrroline-5-carboxylate | cytosol | - | - | -
L-Proline:NAD+ 5-oxidoreductase | NADH + 2 H+ + 1-Pyrroline-5-carboxylate -> NAD + L-Proline | cytosol | 1.5.1.2 | Cyan7425_1472 | -
proline oxidase | L-Proline + FAD -> H+ + 1-Pyrroline-5-carboxylate + FADH2 | cytosol | 1.5.1.2 | Cyan7425_1472 | -
L-Proline:NADP+ 5-oxidoreductase | 2 H+ + NADPH + 1-Pyrroline-5-carboxylate -> NADP + L-Proline | cytosol | 1.5.1.2 | Cyan7425_1472 | -
N2-Acetyl-L-ornithine:L-glutamate N-acetyltransferase | L-Glutamate + N-Acetylornithine <-> Ornithine + N-Acetyl-L-glutamate | cytosol | 2.3.1.35 | Cyan7425_5253 | -
Carbamoyl-phosphate:L-ornithine carbamoyltransferase | Carbamoylphosphate + Ornithine <-> H+ + Phosphate + Citrulline | cytosol | 2.1.3.3 | Cyan7425_1234 | -
ATP:N-acetyl-L-glutamate 5-phosphotransferase | ATP + N-Acetyl-L-glutamate -> ADP + n-acetylglutamyl-phosphate | cytosol | 2.7.2.8 | Cyan7425_1152 | -
N-Acetyl-L-glutamate-5-semialdehyde:NADP+ 5-oxidoreductase | Phosphate + NADP + 2-Acetamido-5-oxopentanoate <-> H+ + NADPH + n-acetylglutamyl-phosphate | cytosol | 1.2.1.38 | Cyan7425_2538 | -
Urea:carbon-dioxide ligase (ADP-forming) | ATP + H2CO3 + Urea -> H+ + ADP + Phosphate + Allophanate | cytosol | 6.3.4.6 | Cyan7425_2304 | -
Urea-1-carboxylate amidohydrolase | H2O + 3 H+ + Allophanate -> 2 NH3 + 2 CO2 | cytosol | 3.5.1.54 | Cyan7425_3252 | -
4-aminobutanal:NAD+ 1-oxidoreductase | H2O + NAD + 4-Aminobutanal <-> NADH + 2 H+ + GABA | cytosol | 1.2.1.19 | Cyan7425_2741 | -
L-Arginine carboxy-lyase | H+ + L-Arginine -> CO2 + Agmatine | cytosol | 4.1.1.19 | Cyan7425_3934 | -
Agmatine iminohydrolase | H2O + Agmatine -> NH3 + N-Carbamoylputrescine | cytosol | 3.5.3.12 | Cyan7425_2586 | -
N-Carbamoylputrescine amidohydrolase | H2O + 2 H+ + N-Carbamoylputrescine -> NH3 + CO2 + Putrescine | cytosol | 3.5.1.53 | Cyan7425_4379 | -